Automatic matches of the figure's words to Homo sapiens gene names (unchecked): MAX, SDHB, SDHC, PRKACA, PIK3CB, PIK3R2, MDH1, MDH2, SREBF1, PPARD, RXRA, RXRG, CS, ACO1, ACO2, SUCLG1, SCP2, PLIN2, PLIN5, UBC, ACACA, FASN, FABP5, FADS2
Automatic matches of the figure's words to Mus musculus gene names (unchecked): Irs3, Max, Sdhb, Sdhc, Prkaca, Pik3cb, Pik3r2, Mdh1, Mdh2, Srebf1, Ppard, Rxra, Rxrg, fa, Cs, Aco1, Aco2, Suclg1, Acaa1a, Acaa1b, Scp2, Plin2, Plin5, Ubc, Acaca, Fasn, Tag, Scd3, Fabp5, Ps, Fads2

Caption: Representative schematic of downregulated genes and pathways in PVAT isolated from mesenteric arteries of 12-month-old mice. By decreased expression of genes belonging to Ppar and Rcr signaling pathway, the ubiquitination, fatty acid (FA) transport, adipocyte differentiation, and FAs oxidation are decreased. In addition, the downregulated glycolysis, TCA cycle, and fatty acid biosynthesis can decrease production of perivascular fat tissue-derived relaxation factors (N=4 for young; N=4 for 12-month-old). MUFAs, monounsaturated fatty acids; PUFAs, polyunsaturated fatty acids; PA, phosphatidic acid; TAG, triacylglycerol; DAG, diacylglycerol; PE, phosphatidylethanolamine; PG, phosphatidylglycerol; PS, phosphatidylserine. Abbreviations can be found in .
Paper: Aging Affects KV7 Channels and Perivascular Adipose Tissue-Mediated Vascular Tone. Yibin Wang, et al. Front Physiol. 2021;12:749709. PMC8662361, F6
Pathway figure: Aging Affects KV7 Channels and Perivascular Adipose Tissue-Mediated Vascular Tone
